Organism: Homo sapiens

Regulation collected from pathway and interaction resources:
- MAPK3 (Mitogen-activated protein kinase 3) inhibits [this gene product] [HPRD, PhosphoNetworks, PhosphoSite, SIGNOR, iPTMnet, phosphoELM; PMID 15060146, 12435397, 18022807]
- MAPK1 (Mitogen-activated protein kinase 1) inhibits [this gene product] [SIGNOR; PMID 15060146]
- MAPK14 (Mitogen-activated protein kinase 14) acts on [this gene product] [HPRD, PhosphoSite, dbPTM, iPTMnet, phosphoELM; PMID 12435397]
- MYC (Myc proto-oncogene protein) inhibits [this gene product] [SPIKE; PMID 17093053]
- PCSK7 (Proprotein convertase subtilisin/kexin type 7) inhibits [this gene product] [SIGNOR; PMID 12435397]
- PDGFRB (Platelet-derived growth factor receptor beta) acts on [this gene product] [PhosphoSite; PMID 10597306]
- Signalling regulators without a cited paper, each activates [this gene product]: CASP8 [KEGG]
- RUNX1 (Runt-related transcription factor 1) induces transcription of [this gene product] [ARACNe-GTEx, ExTRI, PAZAR, ReMap, DoRothEA confidence B; PMID 10597047, 20019798]
- CREB1 (Cyclic AMP-responsive element-binding protein 1) induces transcription of [this gene product] [ReMap, TFactS, DoRothEA confidence D; PMID 14973073]
- ETV7 (Transcription factor ETV7) induces transcription of [this gene product] [ARACNe-GTEx, TRRUST, DoRothEA confidence D; PMID 22615925]
- FOXP3 (Forkhead box protein P3) regulates transcription of [this gene product] [HTRIdb; PMID 20554955]
- KDM6A (Lysine-specific demethylase 6A) represses transcription of [this gene product] [SIGNOR; PMID 29736013]
- STAT3 (Signal transducer and activator of transcription 3) induces transcription of [this gene product] [ARACNe-GTEx, ENCODE-proximal, ReMap, TRRUST, DoRothEA confidence A; PMID 15229229]
- hsa-miR-129 targets the mRNA of [this gene product] [miRecords; PMID 19487295]
- Small molecules without a cited paper, each acts on [this gene product]: 42890 [CancerDrugsDB]
- Phosphorylation at Tyr17 by PDGFRB [PhosphoSite]
- Phosphorylation at Ser22 by MAPK14 [HPRD, PhosphoSite, phosphoELM]
- Phosphorylation at Tyr27 by PDGFRB [PhosphoSite]
- Phosphorylation at Ser213 by MAPK3 [HPRD, KEA, PhosphoNetworks, PhosphoSite, SIGNOR, phosphoELM; PMID 15060146]; MAPK1 [SIGNOR; PMID 15060146]
- Phosphorylation at Ser257 by MAPK3 [KEA, PhosphoNetworks, PhosphoSite, SIGNOR, phosphoELM; PMID 15060146]; MAPK14 [PhosphoSite, dbPTM, phosphoELM; PMID 12435397]; MAPK1 [SIGNOR; PMID 15060146]
- Binding partners, no direction known: [this gene product] [BioGRID, HINT, HPRD; PMID 12626745, 9695962, 11483520, 12193272, 25807284, 33450226, 35232248]; FLI1 [HPRD, Lit-BM-17; PMID 9651344]; FOXO6 [KEGG]; HDAC9 [HPRD, SPIKE; PMID 12590135]; NCOR1 [BioGRID, Lit-BM-17; PMID 11439334, 11001911]; PIN1 [HINT, HuRI, IntAct; PMID 16055720, 33961781, 32296183]; SUMO1 [BioGRID, DIP, HINT, HPRD, Lit-BM-17; PMID 11078523, 26871637, 12626745]; TRAF3 [HINT, InnateDB; PMID 33961781, 34591642, 22792062]; UBE2I [DIP, HINT, HPRD, Lit-BM-17, SPIKE; PMID 10377438, 16713569]

Intercellular roles and location: intracellular

Target: ETV6
Identifier: P41212
Protein name: Transcription factor ETV6